# sara anastacio (PW124274)

Organism: human
Category: Metabolic

## Compounds and other labels in the diagram
Adenosine diphosphate; Adenosine triphosphate; Glucosa; Glucose 6-phosphate